Schematic model of tomato adaptation strategies to conditions of MFSC, highlighting key interactions between transcriptional regulators, physiological changes, metabolic pathways, and hormonal signaling in response to MFSC
Multi-omics-based insights into tomato adaptation to multifactorial stress combination. Lidia S Pascual, et al. Plant Physiol. 2025 Nov;199(3). PMC12579106, F9

A schematic model of tomato adaptation strategies to conditions of MFSC, highlighting key interactions between transcriptional regulators, physiological changes, metabolic pathways, and hormonal signaling in response to MFSC. MFSC is depicted as a yellow rectangle at the center of the network. Blue and green rectangles indicate transcripts and metabolic pathways or metabolites identified in the present study, respectively. The orange rectangle represents the photosynthetic rate (based on Pascual et al. 2023) as a physiological parameter. Solid black arrows and inhibitory T-bars represent direct regulatory interactions whereby MFSC enhances or represses, respectively, the connected transcripts, metabolic pathways, or physiological traits. Dashed arrows indicate correlations predicted by our integrated multi-omics correlation analyses (using IMPRes and mixOmics). The dashed arrows are colored by the sign of the correlation: red dashed arrows denote positive correlations, and blue dashed arrows denote negative correlations (as detailed in Supplementary Table S44)

Possible Homo sapiens genes, matched automatically to the figure's text: HSP90B2P, HSPB6, SMN1, HSPA1A, HSPA4, SUCLA2
